Docosahexaenoic Acid-Enhanced Autophagic Flux Improves Cardiac Dysfunction after Myocardial Infarction by Targeting the AMPK/mTOR Signaling Pathway
Docosahexaenoic Acid-Enhanced Autophagic Flux Improves Cardiac Dysfunction after Myocardial Infarction by Targeting the AMPK/mTOR Signaling Pathway. Youyang Shi, et al. Oxid Med Cell Longev. 2022;2022:1509421. PMC8898772, F9

The DHA-mediated AMPK/mTOR pathway enhanced autophagic flux to alleviate myocardial injury after MI.
